Relations of Homo sapiens CNOT2 in PhosphoSitePlus, through Pathway Commons

CNOT2 has its phosphorylation controlled by ATR [PMID 17525332, 18077418, 21552520, 23749302].